# AMP deaminase 2 (gene AMPD2, UniProt Q01433, HMDBP00599, locus 1p13.3); also called AMP deaminase isoform L

Organism: Homo sapiens
Type: enzyme
EC: 3.5.4.6
Location: Cytoplasmic
General function: Involved in deaminase activity
Specific function: AMP deaminase plays a critical role in energy metabolism.
Domains: A_deaminase (PF00962)

## Reactions
reaction R00181 (experimental data)

## Associated metabolites
Propranolol; Adenosine monophosphate; Ammonia; Inosinic acid; Water

## Pathways
IMP biosynthesis via salvage pathway; Purine metabolism (map00230)

## Gene Ontology
Biological process: purine nucleobase metabolic process; purine-containing compound salvage; IMP salvage; purine nucleotide metabolic process
Cellular component: cytosol
Function: catalytic activity; hydrolase activity; hydrolase activity, acting on carbon-nitrogen (but not peptide) bonds; hydrolase activity, acting on carbon-nitrogen (but not peptide) bonds, in cyclic amidines; amp deaminase activity; deaminase activity
Molecular function: metal ion binding; AMP deaminase activity
Process: metabolic process; nitrogen compound metabolic process; cellular nitrogen compound metabolic process; nucleobase, nucleoside, nucleotide and nucleic acid metabolic process; nucleobase, nucleoside and nucleotide metabolic process; nucleoside phosphate metabolic process; nucleotide metabolic process; cellular metabolic process; purine nucleotide metabolic process; purine nucleotide biosynthetic process; cellular aromatic compound metabolic process; nucleobase metabolic process; purine nucleoside monophosphate biosynthetic process; purine ribonucleoside monophosphate biosynthetic process; purine base metabolic process

## References
PMID 14702039, PMID 15489334, PMID 16710414, PMID 19608861, PMID 18669648, PMID 19690332, PMID 17081983, PMID 18187866, PMID 18088087, PMID 16964243, PMID 1429593, PMID 8526848, PMID 8764830